MNXR205619: reaction in the MetaNetX namespace

Reaction: S-adenosyl-L-homocysteine (MNXM1102167) + Protein N6-Methyl-L-Lysine (MNXM1563723) + H(+) (MNXM1) = S-adenosyl-L-methionine (MNXM1363767) + Peptidyl-L-lysine (MNXM1564061)
Mass and charge balanced.
Compounds:
- S-adenosyl-L-homocysteine (MNXM1102167; chebi:57856), C14H20N6O5S, charge 0, SMILES NC1=NC=NC2=C1N=CN2[C@@H]1O[C@H](CSCC[C@H]([NH3+])C(=O)[O-])[C@@H](O)[C@H]1O
- Protein N6-Methyl-L-Lysine (MNXM1563723; vmhM:M00213), C8H15N3O2*2, charge 0, SMILES [*]NC(=O)[C@H](CCCCNC)NC([*])=O
- H(+) (MNXM1; mnx:PROTON), H, charge 1, SMILES [H+]
- S-adenosyl-L-methionine (MNXM1363767; chebi:59789), C15H23N6O5S, charge 1, SMILES C[S+](CC[C@H]([NH3+])C(=O)[O-])C[C@H]1O[C@@H](N2C=NC3=C2N=CN=C3N)[C@H](O)[C@@H]1O
- Peptidyl-L-lysine (MNXM1564061; vmhM:peplys), C7H13N3O2*2, charge 0, SMILES [*]NC(=O)[C@H](CCCCN)NC([*])=O

The same reaction in each source database:
- VMH HMR_6975: S-Adenosyl-L-methionine + Peptidyl-L-lysine => S-Adenosyl-L-homocysteine + Protein N6-Methyl-L-Lysine
